BCAA-dehydrogenase-2MB-DH-lipoyl (cpd22415) in ModelSEED biochemistry

formula C20H37N2O3R2S2, charge 1; SMILES *CC(=O)[C@H](CCCCNC(=O)CCCCC(S)CCSC(=O)C(C)CC)[NH2+]*

Synonyms: an [apo BCAA dehydrogenase E2 protein] N6-S-[2-methylbutanoyl]dihydrolipoyl-L-lysine

MetaCyc BCAA-dehydrogenase-2MB-DH-lipoyl

Formed in:
- H+ + 3MOP + BCAA-dehydrogenase-lipoyl <=> CO2 + BCAA-dehydrogenase-2MB-DH-lipoyl (rxn20203, EC 1.2.4.4)
Consumed in:
- CoA + BCAA-dehydrogenase-2MB-DH-lipoyl <=> 2-Methylbutyryl-CoA + BCAA-dehydrogenase-DH-lipoyl (rxn20183, EC 2.3.1.168)